GDP-L-fucose + G10770 <=> GDP + G05477
KEGG reaction R11318

Equation
GDP-L-fucose + G10770 <=> GDP + G05477

Pathways
Various types of N-glycan biosynthesis (map00513)
Metabolic pathways (map01100)

Enzymes
glycoprotein 3-alpha-L-fucosyltransferase (EC 2.4.1.214)

Orthologs
glycoprotein 3-alpha-L-fucosyltransferase (K00753): Arabidopsis FUT12, FUT11
